Pathway figure: Bone metastasis leads to skeletal muscle weakness
Paper: A TGF-β pathway associated with cancer cachexia. Denis C Guttridge. Nat Med. ;21(11):1248-1249. PMC4896299, F1
Automatic matches of the figure's words to Homo sapiens gene names (unchecked): TGFB3, RYR1, NOX4, TGFB2, TGFB1

Caption: Bone metastasis leads to skeletal muscle weakness. Metastatic cancer cells induce the breakdown of bone and the release of TGF-β into the circulation. This increase in TGF-β signals myofibers in skeletal muscle to promote NOX4 expression that, in turn, causes post-translational modifications of the ryanodine receptor channel (RyR1) and calcium leaks from the sarcoplasmic reticulum. Altered calcium homeostasis alters the regulation of sarcomere proteins, leading to contractile dysfunction and muscle weakness.
